GcvA regulon
Shewanella amazonensis SB2B, RegPrecise 3

Biological process: Glycine metabolism
Effector: Glycine
Regulator family: LysR
Regulator locus tag: Sama_2429
Regulog: GcvA - Shewanellaceae
Regulator type: Transcription factor
Regulation mode: activator (repressor)
Size: 10 genes in 6 operons
Method: comparative genomics reconstruction; positions are relative to the first gene's start codon

Regulated operons:
Operon gcvA-SO1534
  Site: ATTAGAAAAACTAAT at -38 (score 5.6)
  gcvA (Sama_2429): Glycine cleavage system transcriptional activator GcvA
  SO1534 (Sama_2428): Predicted hydrolase of the alpha/beta-hydrolase fold
Operon SO2753
  Site: ATTAGTTTAACTAAT at -247 (score 5.6)
  SO2753 (Sama_2091): Prolyl endopeptidase (EC 3.4.21.26)
Operon sdaA
  Site: ATAAAAATAACTAAT at -189 (score 4.6)
  sdaA (Sama_1325): L-serine dehydratase 1 (EC 4.3.1.17)
Operon gcvT-gcvH-gcvP
  Site: ATAAGAAAAACTAAT at -141 (score 5.2)
  gcvT (Sama_2721): Aminomethyltransferase (glycine cleavage system T protein) (EC 2.1.2.10)
  gcvH (Sama_2720): Glycine cleavage system H protein
  gcvP (Sama_2719): Glycine dehydrogenase [decarboxylating] (glycine cleavage system P protein) (EC 1.4.4.2)
Operon SO3342
  Site: ATAATAAAAACTAAT at -113 (score 4.6)
  SO3342 (Sama_2463): putative membrane protein
Operon kbl-tdh
  Site: ATTAGTTTTTTTTAT at -150 (score 4.6)
  kbl (Sama_0098): 2-amino-3-ketobutyrate coenzyme A ligase (EC 2.3.1.29)
  tdh (Sama_0097): L-threonine 3-dehydrogenase (EC 1.1.1.103)
